Text mining of the figure suggests these Homo sapiens genes: KEAP1, MAF

Caption: The Nrf2 pathway is involved in the protective effects of microRNA-129-5p in Ang II-induced cardiomyocyte hypertrophy by targeting keap-1. miR, micro-RNA; mRNA, message ribonucleic acid; keap-1, kelch-like ECH-associated protein 1; Nrf2, nuclear factor erythroid2-related factor 2; ARE, antioxidant response element.
Paper: The protective effects of the miR-129-5p/keap-1/Nrf2 axis on Ang II-induced cardiomyocyte hypertrophy. Huiming Ye, et al. Ann Transl Med. 2021 Jan;9(2):154. PMC7867905, Figure 6
Pathway figure: Nrf2 pathway is involved in the protective effects of microRNA-129-5p in Ang II-induced cardiomyocyte hypertrophy by targeting keap-1
